RHEA:61404: N-(D-ribulosyl)-cadaverine + ATP = N-(3-O-phospho-D-ribulosyl)-cadaverine + ADP + H(+)

Participants:
- N-(D-ribulosyl)-cadaverine [N-(D-ribulosyl)-cadaverine(2+)]: CHEBI:144612; formula C10H24N2O4, charge 2; SMILES [NH3+]CCCCC[NH2+]CC(=O)[C@H](O)[C@H](O)CO
- ATP [ATP(4−)]: CHEBI:30616; formula C10H12N5O13P3, charge -4; SMILES Nc1ncnc2c1ncn2[C@@H]1O[C@H](COP(=O)([O-])OP(=O)([O-])OP(=O)([O-])[O-])[C@@H](O)[C@H]1O
- N-(3-O-phospho-D-ribulosyl)-cadaverine: CHEBI:144614; formula C10H23N2O7P, charge 0; SMILES [NH3+]CCCCC[NH2+]CC(=O)[C@H](OP(=O)([O-])[O-])[C@H](O)CO
- ADP [ADP(3−)]: CHEBI:456216; formula C10H12N5O10P2, charge -3; SMILES Nc1ncnc2c1ncn2[C@@H]1O[C@H](COP(=O)([O-])OP(=O)([O-])[O-])[C@@H](O)[C@H]1O
- H(+) [hydron]: CHEBI:15378; formula H, charge 1; SMILES [H+]
Reaction SMILES (left to right): [NH3+]CCCCC[NH2+]CC(=O)[C@H](O)[C@H](O)CO.NC1=NC=NC2=C1N=CN2[C@@H]1O[C@H](COP(=O)([O-])OP(=O)([O-])OP(=O)([O-])[O-])[C@@H](O)[C@H]1O>>[NH3+]CCCCC[NH2+]CC(=O)[C@H](OP(=O)([O-])[O-])[C@H](O)CO.NC1=NC=NC2=C1N=CN2[C@@H]1O[C@H](COP(=O)([O-])OP(=O)([O-])[O-])[C@@H](O)[C@H]1O.[H+]
Status: approved, chemically balanced.

Enzymes curated in Swiss-Prot (2 proteins, 2 organisms):
- Enterococcus faecium (strain ATCC BAA-472 / TX0016 / DO): HMPREF0351_12196, Probable ketoamine kinase HMPREF0351_12196 (Q3XZZ9; physiological direction left-to-right; experimental; PMID:17681011)
- Lactiplantibacillus plantarum (strain ATCC BAA-793 / NCIMB 8826 / WCFS1) (Lactobacillus plantarum): lp_1983, Probable ketoamine kinase lp_1983 (F9UPU7; physiological direction left-to-right; experimental; PMID:17681011)

Literature: PMID:17681011
